Isoheptadecanoyllipoteichoic acid (n=24), linked, N-acetyl-D-glucosamine (cpd15767) in ModelSEED biochemistry

formula C313H548N24O255P24, charge -24, mass 9464.0

Formed in:
- 24 UDP-N-acetylglucosamine + Isoheptadecanoyllipoteichoic acid (n=24), linked, unsubstituted <=> 24 UDP + 24 H+ + Isoheptadecanoyllipoteichoic acid (n=24), linked, N-acetyl-D-glucosamine (rxn10310, EC 2.7.8.-)
Consumed in:
- 0.004866 Palmitoyllipoteichoic acid (n=24), linked, unsubstituted + 0.001122 Myristoyllipoteichoic acid (n=24), linked, unsubstituted + 0.001761 Stearoyllipoteichoic acid (n=24), linked, unsubstituted + 0.003687 Isoheptadecanoyllipoteichoic acid (n=24), linked, unsubstituted + 0.008667 Anteisoheptadecanoyllipoteichoic acid (n=24), linked, unsubstituted + 0.0005365 Isotetradecanoyllipoteichoic acid (n=24), linked, unsubstituted + 0.009356 Isopentadecanoyllipoteichoic acid (n=24), linked, unsubstituted + 0.01585 Anteisopentadecanoyllipoteichoic acid (n=24), linked, unsubstituted + 0.002264 Isohexadecanoyllipoteichoic acid (n=24), linked, unsubstituted + 0.002269 Palmitoyllipoteichoic acid (n=24), linked, glucose substituted + 0.0005201 Myristoyllipoteichoic acid (n=24), linked, glucose substituted + 0.0008257 Stearoyllipoteichoic acid (n=24), linked, glucose substituted + 0.001724 Isoheptadecanoyllipoteichoic acid (n=24), linked, glucose substituted + 0.004053 Anteisoheptadecanoyllipoteichoic acid (n=24), linked, glucose substituted + 0.0002488 Isotetradecanoyllipoteichoic acid (n=24), linked, glucose substituted + 0.00435 Isopentadecanoyllipoteichoic acid (n=24), linked, glucose substituted + 0.00737 Anteisopentadecanoyllipoteichoic acid (n=24), linked, glucose substituted + 0.001056 Isohexadecanoyllipoteichoic acid (n=24), linked, glucose substituted + 0.002032 Palmitoyllipoteichoic acid (n=24), linked, N-acetyl-D-glucosamine + 0.0004655 Myristoyllipoteichoic acid (n=24), linked, N-acetyl-D-glucosamine + 0.0007401 Stearoyllipoteichoic acid (n=24), linked, N-acetyl-D-glucosamine + 0.001545 Isoheptadecanoyllipoteichoic acid (n=24), linked, N-acetyl-D-glucosamine + 0.003631 Anteisoheptadecanoyllipoteichoic acid (n=24), linked, N-acetyl-D-glucosamine + 0.0002227 Isotetradecanoyllipoteichoic acid (n=24), linked, N-acetyl-D-glucosamine + 0.003895 Isopentadecanoyllipoteichoic acid (n=24), linked, N-acetyl-D-glucosamine + 0.006599 Anteisopentadecanoyllipoteichoic acid (n=24), linked, N-acetyl-D-glucosamine + 0.0009457 Isohexadecanoyllipoteichoic acid (n=24), linked, N-acetyl-D-glucosamine + 0.006441 Palmitoyllipoteichoic acid (n=24), linked, D-alanine substituted + 0.00148 Myristoyllipoteichoic acid (n=24), linked, D-alanine substituted + 0.002339 Stearoyllipoteichoic acid (n=24), linked, D-alanine substituted + 0.004889 Isoheptadecanoyllipoteichoic acid (n=24), linked, D-alanine substituted + 0.01149 Anteisoheptadecanoyllipoteichoic acid (n=24), linked, D-alanine substituted + 0.0007078 Isotetradecanoyllipoteichoic acid (n=24), linked, D-alanine substituted + 0.01236 Isopentadecanoyllipoteichoic acid (n=24), linked, D-alanine substituted + 0.02094 Anteisopentadecanoyllipoteichoic acid (n=24), linked, D-alanine substituted + 0.002997 Isohexadecanoyllipoteichoic acid (n=24), linked, D-alanine substituted <=> Lipoteichoic acid content (rxn10200)
- 2.64e-05 Isoheptadecanoyllipoteichoic acid (n=24), linked, N-acetyl-D-glucosamine + 2.67e-05 Isotetradecanoyllipoteichoic acid (n=24), linked, N-acetyl-D-glucosamine + 2.66e-05 Isopentadecanoyllipoteichoic acid (n=24), linked, N-acetyl-D-glucosamine + 2.65e-05 Isohexadecanoyllipoteichoic acid (n=24), linked, N-acetyl-D-glucosamine <=> Isobranched, N-acetyl-D-glucosamine lipoteichoic acid (rxn12478)